Chlamydia infection
KEGG disease H00347
Category: Bacterial infectious disease

Chlamydia trachomatis is a gram-negative, obligate intracellular bacterium that causes the most common sexually transmissible diseases in the world. Chlamydial infection can cause cervicitis in women and urethritis in men. Most of these infections are asymptomatic but, if not treated, can lead to non-gonococcal urethritis and post-gonococcal urethritis in men. Urethritis can be complicated by acute epididymitis.

[Drugs]
Azithromycin
Azithromycin hydrate

[Classification]
Human diseases in ICD-11 classification > 01 Certain infectious or parasitic diseases > Predominantly sexually transmitted infections > Sexually transmissible infections due to chlamydia > 1A81  Non-ulcerative sexually transmitted chlamydial infection
Genome-based classification of infectious diseases > Bacterial infections > Infections caused by chlamydia
Infectious diseases by law in Japan [br08406.html]

[Cross-references]
ICD-11: 1A81
MeSH: D002690
MedlinePlus: 000659 000439

[References]
Rohde G et al. Chlamydial zoonoses. Dtsch Arztebl Int 107:174-80 (2010) doi:10.3238/arztebl.2010.0174
Bebear C and de Barbeyrac B. Genital Chlamydia trachomatis infections. Clin Microbiol Infect 15:4-10 (2009) doi:10.1111/j.1469-0691.2008.02647.x
Black CM. Current methods of laboratory diagnosis of Chlamydia trachomatis infections. Clin Microbiol Rev 10:160-84 (1997) PMID:8993862
